N-methylisoindigotin
Homo sapiens, Comparative Toxicogenomics Database, MeSH C047330

N-methylisoindigotin results in decreased expression of protein:
- BCL2L1, BIRC5, CDH2, CTNNB1, MYC, NANOG, ZEB1 (PMID 26887594)

N-methylisoindigotin results in increased phosphorylation of protein:
- ACACA, CHEK2, HSPB1 (PMID 26887594)

N-methylisoindigotin results in increased expression of mRNA:
- CDH1, HSPB1, MAP3K5 (PMID 26887594)

N-methylisoindigotin results in decreased expression of mRNA:
- CDH2, SOX2, ZEB1 (PMID 26887594)

N-methylisoindigotin results in increased cleavage of protein:
- CASP3, PARP1 (PMID 26887594)

N-methylisoindigotin results in decreased phosphorylation of protein:
- STK11 (PMID 26887594)

Interactions in context:
- N-methylisoindigotin results in increased expression of and affects the localization of AHI1 protein alternative form (PMID 19379585)
- Acetylcysteine inhibits the reaction [N-methylisoindigotin results in increased cleavage of PARP1 protein] (PMID 26887594)
- benzyloxycarbonyl-valyl-alanyl-aspartic acid analog inhibits the reaction [N-methylisoindigotin results in increased cleavage of PARP1 protein] (PMID 26887594)
- dorsomorphin inhibits the reaction [N-methylisoindigotin results in increased cleavage of PARP1 protein] (PMID 26887594)
- Glutathione inhibits the reaction [N-methylisoindigotin results in increased cleavage of PARP1 protein] (PMID 26887594)

Effects on cell and tissue processes:
- Acetylcysteine inhibits the reaction [N-methylisoindigotin results in increased apoptotic process], in Pancreas, Cell Line, Tumor (PMID 26887594)
- benzyloxycarbonyl-valyl-alanyl-aspartic acid analog inhibits the reaction [N-methylisoindigotin results in increased apoptotic process], in Pancreas, Cell Line, Tumor (PMID 26887594)
- Glutathione inhibits the reaction [N-methylisoindigotin results in increased apoptotic process], in Pancreas, Cell Line, Tumor (PMID 26887594)
- N-methylisoindigotin results in increased apoptotic process, in Pancreas, Cell Line, Tumor (PMID 26887594)
- N-methylisoindigotin results in decreased ATP biosynthetic process, in Pancreas, Cell Line, Tumor (PMID 26887594)
- N-methylisoindigotin results in increased cell death, in Pancreas, Cell Line, Tumor (PMID 26887594)
- N-methylisoindigotin results in decreased cell growth, in Pancreas, Cell Line, Tumor (PMID 26887594)
- dorsomorphin inhibits the reaction [N-methylisoindigotin results in decreased cell population proliferation], in Pancreas, Cell Line, Tumor (PMID 26887594)
- N-methylisoindigotin results in decreased cell population proliferation, in Pancreas, Cell Line, Tumor (PMID 26887594)
- N-methylisoindigotin results in decreased cell population proliferation, in Embryo, Mammalian, Cell Line, Tumor (PMID 26887594)
- N-methylisoindigotin results in decreased cellular respiration, in Pancreas, Cell Line, Tumor (PMID 26887594)
- N-methylisoindigotin results in decreased glucose import, in Pancreas, Cell Line, Tumor (PMID 26887594)
- N-methylisoindigotin results in increased negative regulation of mitotic cell cycle, in Pancreas, Cell Line, Tumor (PMID 26887594)
- N-methylisoindigotin results in increased reactive oxygen species biosynthetic process, in Pancreas, Cell Line, Tumor (PMID 26887594)
- N-methylisoindigotin affects regulation of mitochondrial membrane potential, in Pancreas, Cell Line, Tumor (PMID 26887594)
- N-methylisoindigotin results in decreased wound healing, spreading of cells, in Pancreas, Cell Line, Tumor (PMID 26887594)
